Uncharacterized protein YgfM (ygfM, b2880, UniProt P64557)

Organism: Escherichia coli K-12 MG1655
General function: oxidoreductase activity, acting on CH-OH group of donors

Pathways:
Selenoamino acid metabolism (ec00450)

Gene Ontology:
Function: flavin adenine dinucleotide binding; oxidoreductase activity, acting on CH-OH group of donors